Text mining of the figure suggests these Homo sapiens genes: PRKDC, ATM, ATR

Caption: DNA-PKcs, ATM, and ATR provide genome maintenance at different stages of neural development. Genome stability is maintained during neural development by independent functions of key DNA damage-response kinases that integrate the maintenance of genome stability. DNA-PKcs, ATM, and ATR can function independently at different stages of neural development to regulate cell cycle control, apoptosis, and DNA repair after genome damage. The available pathways for DNA DSB repair change as cells differentiate, with NHEJ becoming the main pathway for repair of this lesion in nonproliferating cells (i.e., those that are differentiated and mature). HR is operative in cycling cells as it requires a sister chromatid present in the S and G2/M phase of the cell cycle as a repair template. Although this schema outlines independent protein kinase functions relevant to the current study, multiple additional roles for theses kinases (not indicated), especially for ATM, have been established. Notwithstanding this, it is apparent that each kinase has separate independent roles linked to the proliferative and differentiation status of the nervous system.
Paper: DNA-PKcs, ATM, and ATR Interplay Maintains Genome Integrity during Neurogenesis. Vanessa Enriquez-Rios, et al. J Neurosci. 2017 Jan 25;37(4):893-905. PMC5296783, F10
Pathway figure: DNA-PKcs, ATM, and ATR provide genome maintenance at different stages of neural development
